MNXR160783: Phosphatidylinositol 3-phosphatase (16:0/18:2(9Z,12Z))

Reaction: Phosphatidylinositol(16:0/18:2(9Z,12Z)) + phosphate = 1-Phosphatidyl-1D-myo-inositol 3-phosphate(16:0/18:2(9Z,12Z)) + H2O
Not balanced or not checked.
Compounds:
- Phosphatidylinositol(16:0/18:2(9Z,12Z)) (MNXM1093610; biggM:pail160182n6)
- phosphate (MNXM9; chebi:43474), HO4P, charge -2, SMILES [H]OP(=O)([O-])[O-]
- 1-Phosphatidyl-1D-myo-inositol 3-phosphate(16:0/18:2(9Z,12Z)) (MNXM1093630; biggM:pail3p160182n6)
- H2O (WATER; mnx:WATER), H2O, charge 0, SMILES [H]O[H]

The same reaction in each source database:
- BiGG PIP3P_PALM_LNA_c (Phosphatidylinositol 3-phosphatase (16:0/18:2(9Z,12Z))): Phosphate + Phosphatidylinositol(16:0/18:2(9Z,12Z)) = H2O H2O + 1-Phosphatidyl-1D-myo-inositol 3-phosphate(16:0/18:2(9Z,12Z))
